Caption: Diagram of the transactivation assay used to detect the intracellular liberation of Zn2+ in neurons. Cd2+ enters cells via a non-specified pathway or through activated N-methyl-D-aspartate (NMDA) receptors. Once inside, Cd2+ can displace bound Zn2+ from metallothionein (MT). The liberated Zn2+, in turn, binds to metal response element (MRE)-binding transcription factor-1 (MTF-1). MTF-1 then translocates into the nucleus and transactivates an MRE-driven luciferase reporter gene.
Paper: A molecular technique for detecting the liberation of intracellular zinc in cultured neurons. Hirokazu Hara, et al. J Neurosci Methods. ;137(2):175-180. PMC2950969, F1
Pathway figure: Diagram of the transactivation assay used to detect the intracellular liberation of Zn2+ in neurons
